L-tryptophan biosynthesis in Pseudomonas syringae pv. tomato (strain ATCC BAA-871 / DC3000)

Class: Amino-acid biosynthesis

Sub-pathway: L-tryptophan from chorismate
Step 2 of 5: Anthranilate phosphoribosyltransferase, gene trpD (PSPTO_0593), UniProt Q88A04, EC 2.4.2.18
  N-(5-phospho-beta-D-ribosyl)anthranilate + diphosphate = 5-phospho-alpha-D-ribose 1-diphosphate + anthranilate [RHEA:11768]
  Cofactors: Mg(2+)
  Evidence for the pathway: by sequence model
Step 3 of 5: N-(5'-phosphoribosyl)anthranilate isomerase, gene trpF (PSPTO_3816), UniProt Q87YI1, EC 5.3.1.24
  N-(5-phospho-beta-D-ribosyl)anthranilate = 1-(2-carboxyphenylamino)-1-deoxy-D-ribulose 5-phosphate [RHEA:21540]
  Evidence for the pathway: by sequence model
Step 4 of 5: Indole-3-glycerol phosphate synthase, gene trpC (PSPTO_0594), UniProt Q88A03, EC 4.1.1.48
  1-(2-carboxyphenylamino)-1-deoxy-D-ribulose 5-phosphate + H(+) = (1S,2R)-1-C-(indol-3-yl)glycerol 3-phosphate + CO2 + H2O [RHEA:23476]
  Evidence for the pathway: by sequence model
Step 5 of 5: Tryptophan synthase alpha chain, gene trpA (PSPTO_0159), UniProt Q88B60, EC 4.2.1.20
  (1S,2R)-1-C-(indol-3-yl)glycerol 3-phosphate + L-serine = D-glyceraldehyde 3-phosphate + L-tryptophan + H2O [RHEA:10532]
  Evidence for the pathway: by sequence model
Step 5 of 5: Tryptophan synthase beta chain, gene trpB (PSPTO_0158), UniProt Q88B61, EC 4.2.1.20
  (1S,2R)-1-C-(indol-3-yl)glycerol 3-phosphate + L-serine = D-glyceraldehyde 3-phosphate + L-tryptophan + H2O [RHEA:10532]
  Cofactors: pyridoxal 5'-phosphate
  Evidence for the pathway: by sequence model
